EC 3.6.1.58: 8-oxo-dGDP phosphatase (BRENDA)
Reaction: 8-oxo-dGDP + H2O = 8-oxo-dGMP + phosphate
Class: Hydrolases > Acting on acid anhydrides > In phosphorus-containing anhydrides
Synonyms: MTH3, MutT homologue 3, NDX-1, NUDT, NUDT5
MetaCyc pathways: 8-oxo-(d)GTP detoxification II

Protein in Homo sapiens: NUDT5 (Q9UKK9) [Kamiya 2009, Ishibashi 2003, Hori 2010, Zha 2006]; studied in [Ito 2011, Ishibashi 2005, Takagi 2012]
Natural substrates and products in Homo sapiens: 8-oxo-dGDP + H2O -> 8-oxo-dGMP + phosphate (NUDT5 might have a much greater role than MTH1 in preventing the occurrence of mutations that are caused by the misincorporation of 8-oxoguanine in human cells. NUDT5 has another role in promoting the MTH1 reaction, in removing its inhibitor, 8-oxo-dGDP) [Ishibashi 2003]; 8-oxo-GDP + H2O -> 8-oxo-GMP + phosphate [Ishibashi 2005]
Substrates and products in Homo sapiens: 2-hydroxy-dADP + H2O -> 2-hydroxy-dAMP + phosphate (kcat/KM is 15% of the wild-type value) [Kamiya 2009]; 5-formyl-dUDP + H2O -> 5-formyl-dUMP + phosphate (kcat/KM is 30% of the wild-type value) [Kamiya 2009]; 8-oxo-dADP + H2O -> 8-oxo-dAMP + phosphate (8-oxo-dADP is hydrolyzed slightly more efficiently than 8-oxo-dGDP) [Kamiya 2009]; 8-oxo-dGDP + H2O -> 8-oxo-dGMP + phosphate (NUDT5 protein is a hydrolyzing enzyme with broad substrate specificity for oxidized deoxyribonucleoside diphosphates) [Kamiya 2009]; dADP + H2O -> dAMP + phosphate (kcat/KM is 16% of the wild-type value) [Kamiya 2009]; dGDP + H2O -> dGMP + phosphate [Kamiya 2009]; the hydrolyses of 2-hydroxy-dADP and 5-formyl-dUDP are less effective, with 0.4- and 0.5-fold efficiencies relative to that of 8-oxo-dGDP, respectively. The hydrolyses of the triphosphate derivatives are less efficient than those of the diphosphate counterparts [Kamiya 2009]; 8-oxo-dGDP + H2O -> 8-oxo-dGMP + phosphate (8-oxo-dGDP is a specific substrate for the NUDT5 protein) [Ishibashi 2003]; dGDP + H2O -> dGMP + phosphate (poor substrate. Vmax/Km is 32% of value for 8-oxo-dGDP) [Ishibashi 2003]; NUDT5 hydrolyses 8-oxo-dGTP only at very low levels (Vmax/Km is 0.07% of the value for 8-oxo-dGDP) [Ishibashi 2003]; 8-oxo-dGDP + H2O -> 8-oxo-dGMP + phosphate (ADP-ribose is a better substrate for NUDT5 compared with oxidized guanine nucleotides) [Ito 2011]; the bifunctional enzyme also hydrolyses ADP-ribose to ADP-ribose and ribose 5-phosphate (cf. EC 3.6.1.13) [Ito 2011]; 8-oxo-GDP + H2O -> 8-oxo-GMP + phosphate (8-oxoGDP is a specific substrate for the human NUDT5 protein) [Ishibashi 2005]; GDP + H2O -> GMP + phosphate (Vmax/Km is 6.5% of the value for 8-oxo-GDP) [Ishibashi 2005]; NUDT5 does not degrade 8-oxo-GTP to the monophosphate (Vmax/Km is 0.7% of the activity with 8-oxo-GDP) [Ishibashi 2005]; 2-hydroxy-dADP + H2O -> 2-hydroxy-dAMP + phosphate [Takagi 2012]; 8-hydroxy-dADP + H2O -> 8-hydroxy-dAMP + phosphate [Takagi 2012]; 8-oxo-dGDP + H2O -> 8-oxo-dGMP + phosphate (specific substrate) [Takagi 2012]; 8-oxo-dGTP + H2O -> 8-oxo-dGDP + phosphate (the enzyme hardly cleaves 8-oxo-dGTP) [Takagi 2012]; 8-oxo-GDP + H2O -> 8-oxo-GMP + phosphate (the enzyme can degrade 8-oxo-GDP as efficiently as 8-oxo-dGDP) [Takagi 2012]
Inhibitors (-) in Homo sapiens: 8-oxo-dGDP (inhibits cleavage of ADP-ribose) [Ito 2011]; ADP-ribose (inhibits cleavage of 8-oxo-dGTP) [Ito 2011]; AMP (inhibits cleavage of 8-oxo-dGTP) [Ito 2011]
KM in Homo sapiens: 0.0021 mM for 8-oxo-dGDP (pH 8.0, 30°C) [Kamiya 2009]; 0.0029 mM for 8-oxo-dADP (pH 8.0, 30°C) [Kamiya 2009]; 0.004 mM for 5-formyl-dUDP (pH 8.0, 30°C) [Kamiya 2009]; 0.0076 mM for dGDP (pH 8.0, 30°C) [Kamiya 2009]; 0.0088 mM for 2-hydroxy-dADP (pH 8.0, 30°C) [Kamiya 2009]; 0.0126 mM for dADP (pH 8.0, 30°C) [Kamiya 2009]; 0.77 mM for 8-oxo-dGDP (pH 8.0, 30°C) [Ishibashi 2003]; 7.1 mM for dGDP (pH 8.0, 30°C) [Ishibashi 2003]; 0.0035 mM for 8-oxo-dGDP (pH 10.0, 30°C) [Ito 2011]; 0.0038 mM for 8-oxo-dGDP (pH 8, 30°C) [Ito 2011]; 0.0049 mM for 8-oxo-GDP (pH 8.0, 30°C) [Ishibashi 2005]; 0.048 mM for GDP (pH 8.0, 30°C) [Ishibashi 2005]; 0.0107 mM for 8-oxo-dGDP (in Tris-HCl buffer (pH 8.0), at 37°C) [Takagi 2012]; 0.0117 mM for 8-oxo-GDP (in Tris-HCl buffer (pH 8.0), at 37°C) [Takagi 2012]
kcat in Homo sapiens: 0.0035 s-1 for 5-formyl-dUDP (pH 8.0, 30°C) [Kamiya 2009]; 0.004 s-1 for 2-hydroxy-dADP (pH 8.0, 30°C) [Kamiya 2009]; 0.006 s-1 for dADP (pH 8.0, 30°C) [Kamiya 2009]; 0.006 s-1 for 8-oxo-dGDP (pH 8.0, 30°C) [Kamiya 2009]; 0.009 s-1 for 8-oxo-dADP (pH 8.0, 30°C) [Kamiya 2009]; 0.015 s-1 for dGDP (pH 8.0, 30°C) [Kamiya 2009]
kcat/KM in Homo sapiens: 0.45 mM-1 s-1 for 2-hydroxy-dADP (pH 8.0, 30°C) [Kamiya 2009]; 0.48 mM-1 s-1 for dADP (pH 8.0, 30°C) [Kamiya 2009]; 0.88 mM-1 s-1 for 5-formyl-dUDP (pH 8.0, 30°C) [Kamiya 2009]; 2.9 mM-1 s-1 for 8-oxo-dGDP (pH 8.0, 30°C) [Kamiya 2009]; 3.1 mM-1 s-1 for 8-oxo-dADP (pH 8.0, 30°C) [Kamiya 2009]
Function in Homo sapiens: physiological function (NUDT5 might have a much greater role than MTH1 in preventing the occurrence of mutations that are caused by the misincorporation of 8-oxoguanine in human cells) [Ishibashi 2003]; malfunction (the knockdown of the MTH1, MTH2, and NUDT5 proteins increases the A:T to C:G substitution mutations induced by 8-hydroxy-dGTP. In addition, the increase in the induced mutation frequency is more evident in the triple-knockdown cells) [Hori 2010]; physiological function (all three of the human MTH1, MTH2, and NUDT5 proteins act as a defense against the mutagenesis induced by oxidized dGTP) [Hori 2010]; physiological function (is produced in cells by reactive oxygen species normally formed during cellular metabolic processes. This oxidized base can pair with both adenine and cytosine, and thus the existence of this base in messenger RNA would cause translational errors. The elimination of 8-oxoguanine-containing ribonucleotides from the precursor pool is important to ensure accurate protein synthesis. Both NUDT5 and MTH1 are involved in this process in human cells) [Ishibashi 2005]
pH optimum in Homo sapiens: 8 (assay at) [Kamiya 2009, Ishibashi 2003, Ishibashi 2005]; 10 (cleavage of 8-oxo-dGDP) [Ito 2011]
pH range in Homo sapiens: 9.5-12 (pH 9.5: about 50% of maximal activity, pH 12.0: about 50% of maximal activity) [Ito 2011]
Temperature optimum in Homo sapiens: 30 °C (assay at) [Kamiya 2009, Ishibashi 2003, Ishibashi 2005]; 30 °C (hydrolysis of 8-oxo-dGDP, assay at) [Ito 2011]
Crystal structure in Homo sapiens: crystals of full-length hNUDT5 are grown at 4°C using the hanging-drop vapor diffusion method. Crystal structures of hNUDT5 in apo form, in complex with ADP-ribose, and in complex with AMP with bound Mg2+ [Zha 2006]
Cloning in Homo sapiens: when NUDT5 is expressed in Escherichia coli mutT-cells as a His-tagged protein, the increased frequency of spontaneous mutations is decreased to normal levels [Ishibashi 2003]; the increase in the production of erroneous proteins by oxidative damage is 28fold over the wild-type cells in Escherichia coli mutT deficient cells. By the expression of NUDT5 in the cells, it is reduced to 1.4fold [Ishibashi 2005]; expressed in Escherichia coli BL21 cells [Takagi 2012]
Purification in Homo sapiens: HisTrap column chromatography, HiTrap heparin column chromatography, and Mono S column chromatography [Takagi 2012]
Names used in Homo sapiens: NUDT5 [Kamiya 2009, Hori 2010, Ito 2011, Zha 2006, Ishibashi 2005]; NUDT [Ishibashi 2003]; MTH3 [Takagi 2012]; MutT homologue 3 [Takagi 2012]

Protein in Caenorhabditis elegans: studied in [Sanada 2011]
Substrates and products in Caenorhabditis elegans: 8-oxo-dGDP + H2O -> 8-oxo-dGMP + phosphate [Sanada 2011]; NDX-1 does not hydrolyze 8-oxo-dGTP, 2-hydroxy-dATP or 2-hydroxy-dADP [Sanada 2011]
Names used in Caenorhabditis elegans: NDX-1 [Sanada 2011]

References:
[Kamiya 2009] Kamiya, H.; Hori, M.; Arimori, T.; Sekiguchi, M.; Yamagata, Y.; Harashima, H. NUDT5 hydrolyzes oxidized deoxyribonucleoside diphosphates with broad substrate specificity (2009), DNA Repair, 8, 1250-1254.
[Ishibashi 2003] Ishibashi, T.; Hayakawa, H.; Sekiguchi, M. A novel mechanism for preventing mutations caused by oxidation of guanine nucleotides (2003), EMBO Rep., 4, 479-483.
[Hori 2010] Hori, M.; Satou, K.; Harashima, H.; Kamiya, H. Suppression of mutagenesis by 8-hydroxy-2'-deoxyguanosine 5'-triphosphate (7,8-dihydro-8-oxo-2'-deoxyguanosine 5'-triphosphate) by human MTH1, MTH2, and NUDT5 (2010), Free Radic. Biol. Med., 48, 1197-1201.
[Ito 2011] Ito, R.; Sekiguchi, M.; Setoyama, D.; Nakatsu, Y.; Yamagata, Y.; Hayakawa, H. Cleavage of oxidized guanine nucleotide and ADP sugar by human NUDT5 protein (2011), J. Biochem., 149, 731-738.
[Zha 2006] Zha, M.; Zhong, C.; Peng, Y.; Hu, H.; Ding, J. Crystal structures of human NUDT5 reveal insights into the structural basis of the substrate specificity (2006), J. Mol. Biol., 364, 1021-1033.
[Ishibashi 2005] Ishibashi, T.; Hayakawa, H.; Ito, R.; Miyazawa, M.; Yamagata, Y.; Sekiguchi, M. Mammalian enzymes for preventing transcriptional errors caused by oxidative damage (2005), Nucleic Acids Res., 33, 3779-3784.
[Sanada 2011] Sanada, U.; Yonekura, S.; Kikuchi, M.; Hashiguchi, K.; Nakamura, N.; Yonei, S.; Zhang-Akiyama, Q.M. NDX-1 protein hydrolyzes 8-oxo-7,8-dihydrodeoxyguanosine-5-diphosphate to sanitize oxidized nucleotides and prevent oxidative stress in Caenorhabditis elegans (2011), J. Biochem., 150, 649-657.
[Takagi 2012] Takagi, Y.; Setoyama, D.; Ito, R.; Kamiya, H.; Yamagata, Y.; Sekiguchi, M. Human MTH3 (NUDT18) protein hydrolyzes oxidized forms of guanosine and deoxyguanosine diphosphates: comparison with MTH1 and MTH2 (2012), J. Biol. Chem., 287, 21541-21549.